Pathway figure: Vicious cycle of bone metastasis
Paper: Organotropism: new insights into molecular mechanisms of breast cancer metastasis. Wenjing Chen, et al. NPJ Precis Oncol. 2018;2:4. PMC5871901, F2
Text mining of the figure suggests these Homo sapiens genes: IGF1, TNFSF11, PDGFA, PDGFB, PDGFC, PDGFD, TGFB1, TGFB2, TGFB3, TNFRSF11A, SPP1, IL6, IL1B

Caption: Vicious cycle of bone metastasis. Tumor-derived factors such as OPN, PTHrP, heparanase, IL-1, IL-6 and PGE2 enhance the osteoclasts formation and promote bone resorption., Resorbed bones release bone-derived growth factors, such as IGF1, PDGF, and TGFβ, and calcium, which in turn stimulate tumor growth. Tumor cells that reach in the bone microenvironment secrete PTHrP to initiate osteolysis and stimulate bone lining osteoblasts. In response, the expression of RANKL is upregulated by activated osteoblasts and binds to its receptor RANK to activate RANKL-RANK signaling pathway, and leading to bone resorption
